# nitrilase
EC 3.5.5.1
Class: Hydrolases > Acting on carbon-nitrogen bonds, other than peptide bonds > In nitriles
Systematic name: nitrile aminohydrolase
Also called: acetonitrilase; benzonitrilase

## Reaction
  a nitrile + 2 H2O = a carboxylate + NH3

## Reactions in KEGG
  Nitrile + 2 H2O <=> Carboxylate + Ammonia (R00540)
  gamma-Amino-gamma-cyanobutanoate + 2 H2O <=> Glutamate + Ammonia (R01887)
  3-Indoleacetonitrile + 2 H2O <=> Indole-3-acetate + Ammonia (R03093)
  alpha-Aminopropiononitrile + 2 H2O <=> Alanine + Ammonia (R03542)
  Benzonitrile + 2 H2O <=> Benzoate + Ammonia (R05591)
  Phenylacetonitrile + 2 H2O <=> Phenylacetic acid + Ammonia (R07855)

## Substrates
  nitrile; H2O

## Products
  carboxylate; NH3

## Pathways
  Tryptophan metabolism (map00380)
  Cyanoamino acid metabolism (map00460)
  Aminobenzoate degradation (map00627)
  Styrene degradation (map00643)
  Nitrogen metabolism (map00910)
  Metabolic pathways (map01100)
  Microbial metabolism in diverse environments (map01120)

## Comment
  Acts on a wide range of aromatic nitriles including (indol-3-yl)acetonitrile, and also on some aliphatic nitriles, and on the corresponding acid amides. cf. EC 4.2.1.84 nitrile hydratase.

## Orthologs
  nitrilase (K01501): budding yeast NIT1; Arabidopsis NIT2, NIT1, NIT3

## History
  EC 3.5.5.1 created 1965, modified 1989

## References
  Harper DB. Microbial metabolism of aromatic nitriles. Enzymology of C-N cleavage by Nocardia sp. (Rhodochrous group) N.C.I.B. 11216. Biochem J 165:309-19 (1977) PMID:21655
  THIMANN KV and MAHADEVAN S. NITRILASE. I. OCCURRENCE, PREPARATION, AND GENERAL PROPERTIES OF THE ENZYME. Arch Biochem Biophys 105:133-41 (1964) PMID:14165487
  Pace HC and Brenner C. The nitrilase superfamily: classification, structure and function. Genome Biol 2:REVIEWS0001 (2001) PMID:11380987
